NBN (Homo sapiens): relations recorded in PhosphoSitePlus

NBN has its phosphorylation controlled by ATM [PMID 10608806, 10766245, 10802669, 10839544, 10839545, 12433983 and 66 more]; ATR [PMID 10608806, 10766245, 10802669, 10839544, 10839545, 12433983 and 64 more]; CDK2 [PMID 10839545, 16964243, 18452278, 18669648, 19276368, 19651622 and 32 more].
NBN has its state changed by ATM [PMID 10608806, 10766245, 10802669, 10839544, 10839545, 12433983 and 69 more].